# BMP/retinoic acid-inducible neural-specific protein 1
KEGG ortholog K25385
Symbol: BRINP1, DBCCR1, FAM5A

[Genes in model organisms]
  Homo sapiens (human): BRINP1
